Creb3l4 (MGI:MGI:1916603)
Organism: Mus musculus
Type: Gene Ontology causal activity model

Annotated activities:
- Creb3l4 has DNA binding [direct assay: PMID 11956138]
- Creb3l4 acts causally upstream of or within spermatogenesis (occurs in testis) [mutant phenotype: PMID 16107712]
- Creb3l4 acts causally upstream of or within positive regulation of transcription by RNA polymerase II [direct assay: PMID 15938716]
Other statements:
- Creb3l4 (located in endoplasmic reticulum) [direct assay: PMID 15938716]